Pathway: glycolysis
Organism: Ureaplasma urealyticum serovar 10 (strain ATCC 33699 / Western)

Class: Carbohydrate degradation

Sub-pathway: pyruvate from D-glyceraldehyde 3-phosphate
Step 3 of 5: 2,3-bisphosphoglycerate-independent phosphoglycerate mutase, gene gpmI (UUR10_0173), UniProt B5ZAY8, EC 5.4.2.12
  (2R)-2-phosphoglycerate = (2R)-3-phosphoglycerate [RHEA:15901]
  Cofactors: Mn(2+)
  Function: Catalyzes the interconversion of 2-phosphoglycerate and 3-phosphoglycerate.
  Evidence for the pathway: by sequence model
Step 4 of 5: Enolase, gene eno (UUR10_0175), UniProt B5ZAZ0, EC 4.2.1.11
  (2R)-2-phosphoglycerate = phosphoenolpyruvate + H2O [RHEA:10164]
  Cofactors: Mg(2+)
  Location: Cytoplasm. Secreted. Cell surface
  Evidence for the pathway: by sequence model
